Organism: Mus musculus (Mouse)

Member: Ceramide synthase 6, gene Cers6, UniProt Q8C172, EC 2.3.1.-, 2.3.1.291, 2.3.1.24
  a sphingoid base + hexadecanoyl-CoA => an N-hexadecanoyl-sphingoid base + CoA + H(+) [RHEA:61472] PMID:15823095, PMID:18541923, PMID:31150623
  sphinganine + hexadecanoyl-CoA => N-hexadecanoylsphinganine + CoA + H(+) [RHEA:36539] PMID:15823095, PMID:18541923, PMID:31150623
  hexadecasphinganine + hexadecanoyl-CoA => N-hexadecanoylhexadecasphinganine + CoA + H(+) [RHEA:43040]
  sphing-4-enine + hexadecanoyl-CoA => N-hexadecanoylsphing-4-enine + CoA + H(+) [RHEA:36687]
  sphinganine + tetradecanoyl-CoA => N-(tetradecanoyl)-sphinganine + CoA + H(+) [RHEA:36571] PMID:15823095, PMID:18541923
  sphinganine + octadecanoyl-CoA => N-(octadecanoyl)-sphinganine + CoA + H(+) [RHEA:36547] PMID:15823095, PMID:18541923
  sphing-4-enine + a fatty acyl-CoA => an N-acylsphing-4-enine + CoA + H(+) [RHEA:23768]
  sphinganine + a fatty acyl-CoA => an N-acylsphinganine + CoA + H(+) [RHEA:34735] PMID:15823095, PMID:18541923
  sphinga-4E,14Z-dienine + hexadecanoyl-CoA => N-hexadecanoyl-sphinga-4E,14Z-dienine + CoA + H(+) [RHEA:63888]
  (4R)-hydroxysphinganine + hexadecanoyl-CoA => N-hexadecanoyl-(4R)-hydroxysphinganine + CoA + H(+) [RHEA:64008]
  Location: Endoplasmic reticulum membrane; Multi-pass membrane protein
  Evidence for the pathway: experimental (PMID:15823095, PMID:18541923, PMID:31150623)
Member: Fatty acid desaturase 3, gene Fads3, UniProt Q9JJE7, EC 1.14.19.-
  an N-acylsphing-4-enine + 2 Fe(II)-[cytochrome b5] + O2 + 2 H(+) => an N-acyl-sphinga-4E,14Z-dienine + 2 Fe(III)-[cytochrome b5] + 2 H2O [RHEA:63928]
  N-(hexanoyl)sphing-4-enine + 2 Fe(II)-[cytochrome b5] + O2 + 2 H(+) => N-hexanoyl-sphinga-4E,14Z-dienine + 2 Fe(III)-[cytochrome b5] + 2 H2O [RHEA:63940]
  sphing-4-enine + 2 Fe(II)-[cytochrome b5] + O2 + 2 H(+) => sphinga-4E,14Z-dienine + 2 Fe(III)-[cytochrome b5] + 2 H2O [RHEA:76483]
  (11E)-octadecenoyl-CoA + 2 Fe(II)-[cytochrome b5] + O2 + 2 H(+) => (11E,13Z)-octadecadienoyl-CoA + 2 Fe(III)-[cytochrome b5] + 2 H2O [RHEA:46056]
  N-acyl-1-deoxysphinganine + 2 Fe(II)-[cytochrome b5] + O2 + 2 H(+) => N-acyl-1-deoxysphing-14Z-enine + 2 Fe(III)-[cytochrome b5] + 2 H2O [RHEA:76487]
  an N-acylsphinganine + 2 Fe(II)-[cytochrome b5] + O2 + 2 H(+) => an N-acylsphing-14Z-enine + 2 Fe(III)-[cytochrome b5] + 2 H2O [RHEA:76563]
  Location: Endoplasmic reticulum membrane; Multi-pass membrane protein
  Evidence for the pathway: by similarity
Member: Galactosylceramide sulfotransferase, gene Gal3st1, UniProt Q9JHE4, EC 2.8.2.11
  a beta-D-galactosyl-(1<->1')-N-acylsphing-4-enine + 3'-phosphoadenylyl sulfate => an N-acyl-1-beta-D-(3-O-sulfo)-galactosyl-sphing-4-enine + adenosine 3',5'-bisphosphate + H(+) [RHEA:20613] PMID:11917099
  a 1-O-alkyl-2-acyl-3-O-(beta-D-galactosyl)-sn-glycerol + 3'-phosphoadenylyl sulfate => a 1-O-alkyl-2-acyl-3-(beta-D-3-sulfogalactosyl)-sn-glycerol + adenosine 3',5'-bisphosphate + H(+) [RHEA:41744] PMID:11917099
  a beta-D-Gal-(1<->1')-ceramide + 3'-phosphoadenylyl sulfate => 1-(3-O-sulfo-beta-D-galactosyl)-ceramide + adenosine 3',5'-bisphosphate + H(+) [RHEA:43304]
  a 1,2-diacyl-3-O-(beta-D-galactosyl)-sn-glycerol + 3'-phosphoadenylyl sulfate => 1,2-diacyl-3-(3-O-sulfo-beta-D-galactosyl)-sn-glycerol + adenosine 3',5'-bisphosphate + H(+) [RHEA:41748]
  a beta-D-Gal-(1->4)-beta-D-Glc-(1<->1)-Cer(d18:1(4E)) + 3'-phosphoadenylyl sulfate => beta-D-3-sulfogalactosyl-(1->4)-beta-D-glucosyl-(1<->1')-N-acylsphing-4-enine + adenosine 3',5'-bisphosphate + H(+) [RHEA:41736]
  Location: Golgi apparatus membrane; Single-pass type II membrane protein
  Evidence for the pathway: experimental (PMID:11917099)
Member: Non-lysosomal glucosylceramidase, gene Gba2, UniProt Q69ZF3, EC 3.2.1.45, 2.4.1.-, 3.2.1.-, 3.2.1.46
  a beta-D-glucosyl-(1<->1')-N-acylsphing-4-enine + H2O => an N-acylsphing-4-enine + D-glucose [RHEA:13269] PMID:17080196, PMID:23250757
  a beta-D-galactosyl-(1<->1')-N-acylsphing-4-enine + H2O => D-galactose + an N-acylsphing-4-enine [RHEA:14297] PMID:32144204
  beta-D-glucosyl-(1->3)-O-lithocholate + H2O => lithocholate + D-glucose [RHEA:58344] PMID:17080196
  beta-D-glucosyl-(1->3)-O-chenodeoxycholate + H2O => chenodeoxycholate + D-glucose [RHEA:58340]
  a di-trans,poly-cis-dolichyl beta-D-glucosyl phosphate + chenodeoxycholate => beta-D-glucosyl-(1->3)-O-chenodeoxycholate + a di-trans,poly-cis-dolichyl phosphate + H(+) [RHEA:59104]
  octyl beta-D-glucose + chenodeoxycholate => beta-D-glucosyl-(1->3)-O-chenodeoxycholate + octan-1-ol [RHEA:59108]
  cholesteryl 3-beta-D-glucoside + H2O => cholesterol + D-glucose [RHEA:11956] PMID:26724485, PMID:32144204
  a beta-D-glucosyl-(1<->1')-N-acylsphing-4-enine + cholesterol <=> cholesteryl 3-beta-D-glucoside + an N-acylsphing-4-enine [RHEA:58264] PMID:26724485, PMID:32144204
  beta-D-glucosyl-N-(9Z-octadecenoyl)-sphing-4E-enine + cholesterol <=> N-(9Z-octadecenoyl)-sphing-4-enine + cholesteryl 3-beta-D-glucoside [RHEA:58324] PMID:32144204
  a beta-D-galactosyl-(1<->1')-N-acylsphing-4-enine + cholesterol <=> cholesteryl 3-beta-D-galactoside + an N-acylsphing-4-enine [RHEA:70235] PMID:32144204
  1-(beta-D-galactosyl)-N-dodecanoylsphing-4-enine + cholesterol <=> cholesteryl 3-beta-D-galactoside + N-dodecanoylsphing-4-enine [RHEA:70255]
  Regulation: Enzymatic activity is dependent on membrane association and requires the presence of lipids (PubMed:23250757). Inhibited by N-(adamantanemethyloxypentyl)-deoxynojirimycin/AMP-DNM (PubMed:26724485). Inhibited by its product sphingosine/N-acylsphing-4-enine in a feedback loop (PubMed:28258214). Also inhibited by other non-acetylated sphingoid bases and their derivatives but not by sphingosine-1-phosphate and complex sphingolipids (PubMed:28258214).
  Location: Endoplasmic reticulum membrane; Peripheral membrane protein; Cytoplasmic side. Golgi apparatus membrane; Peripheral membrane protein; Cytoplasmic side
  Evidence for the pathway: experimental (PMID:17080196, PMID:23250757, PMID:26724485, PMID:32144204)
Member: 3-ketodihydrosphingosine reductase, gene Kdsr, UniProt Q6GV12, EC 1.1.1.102
  3-oxosphinganine + NADPH + H(+) => sphinganine + NADP(+) [RHEA:22640]
  Location: Endoplasmic reticulum membrane; Multi-pass membrane protein
  Function: Catalyzes the reduction of 3'-oxosphinganine (3-ketodihydrosphingosine/KDS) to sphinganine (dihydrosphingosine/DHS), the second step of de novo sphingolipid biosynthesis.
Member: Sphingosine-1-phosphate lyase 1, gene Sgpl1, UniProt Q8R0X7, EC 4.1.2.27
  sphinganine 1-phosphate = hexadecanal + phosphoethanolamine [RHEA:18593] PMID:9464245
  sphing-4-enine 1-phosphate = (2E)-hexadecenal + phosphoethanolamine [RHEA:33507]
  Cofactors: pyridoxal 5'-phosphate
  Location: Endoplasmic reticulum membrane; Single-pass type III membrane protein; Cytoplasmic side
  Function: Cleaves phosphorylated sphingoid bases (PSBs), such as sphingosine-1-phosphate, into fatty aldehydes and phosphoethanolamine (PubMed:20097939, PubMed:9464245). Elevates stress-induced ceramide production and apoptosis (PubMed:9464245). Required for global lipid homeostasis in liver and cholesterol homeostasis in fibroblasts (PubMed:20097939, PubMed:28262793). Involved in the regulation of pro-inflammatory response and neutrophil trafficking (PubMed:21173151). Modulates neuronal autophagy via phosphoethanolamine production which regulates accumulation of aggregate-prone proteins such as APP (PubMed:28521611). Seems to play a role in establishing neuronal contact sites and axonal maintenance (By similarity).
  Evidence for the pathway: experimental (PMID:9464245)
Member: Sphingomyelin phosphodiesterase 2, gene Smpd2, UniProt O70572, EC 3.1.4.12
  a sphingomyelin + H2O => phosphocholine + an N-acylsphing-4-enine + H(+) [RHEA:19253] PMID:15764706, PMID:9520418
  an N-(acyl)-sphingosylphosphocholine + H2O => an N-acyl-sphingoid base + phosphocholine + H(+) [RHEA:45300]
  1-O-octadecyl-sn-glycero-3-phosphocholine + H2O => 1-O-octadecyl-sn-glycerol + phosphocholine + H(+) [RHEA:39923]
  1-hexadecanoyl-sn-glycero-3-phosphocholine + H2O => 1-hexadecanoyl-sn-glycerol + phosphocholine + H(+) [RHEA:41119]
  a sphingosylphosphocholine + H2O => a sphingoid base + phosphocholine + H(+) [RHEA:45296]
  1-O-hexadecyl-sn-glycero-3-phosphocholine + H2O => 1-O-hexadecyl-sn-glycerol + phosphocholine + H(+) [RHEA:36087]
  Cofactors: Mg(2+)
  Regulation: Activated by arachidonic acid.
  Location: Cell membrane; Multi-pass membrane protein
  Function: Catalyzes, at least in vitro, the hydrolysis of sphingomyelin to form ceramide and phosphocholine (PubMed:9520418). Also hydrolyzes 1-O-alkyl-2-lyso-sn-glycero-3-phosphocholine (lyso-platelet-activating factor) in vivo (By similarity). Also acts on 1-acyl-2-lyso-sn-glycero-3-phosphocholine (lyso-PC) and sphingosylphosphocholine (By similarity).
  Evidence for the pathway: experimental (PMID:9520418)
Member: Sphingomyelin phosphodiesterase 3, gene Smpd3, UniProt Q9JJY3, EC 3.1.4.12
  a sphingomyelin + H2O => phosphocholine + an N-acylsphing-4-enine + H(+) [RHEA:19253] PMID:12566438, PMID:15051724
  N-(15Z-tetracosenoyl)sphing-4-enine-1-phosphocholine + H2O => N-(15Z-tetracosenoyl)-sphing-4-enine + phosphocholine + H(+) [RHEA:45320] PMID:15051724
  N-(tetracosanoyl)-sphing-4-enine-1-phosphocholine + H2O => N-tetracosanoyl-sphing-4-enine + phosphocholine + H(+) [RHEA:45324] PMID:15051724
  N-(hexadecanoyl)-sphing-4-enine-1-phosphocholine + H2O => N-hexadecanoylsphing-4-enine + phosphocholine + H(+) [RHEA:45644] PMID:21550973
  an N-(acyl)-sphingosylphosphocholine + H2O => an N-acyl-sphingoid base + phosphocholine + H(+) [RHEA:45300]
  1-hexadecanoyl-sn-glycero-3-phosphocholine + H2O => 1-hexadecanoyl-sn-glycerol + phosphocholine + H(+) [RHEA:41119]
  1-O-octadecyl-sn-glycero-3-phosphocholine + H2O => 1-O-octadecyl-sn-glycerol + phosphocholine + H(+) [RHEA:39923]
  a sphingosylphosphocholine + H2O => a sphingoid base + phosphocholine + H(+) [RHEA:45296]
  Cofactors: Mg(2+)
  Regulation: Inhibited by nSMase inhibitor GW4869. Binding of anionic phospholipids (APLs) such as phosphatidylserine (PS) and phosphatidic acid (PA) increases enzymatic activity (PubMed:21550973).
  Location: Golgi apparatus membrane; Lipid-anchor. Cell membrane; Lipid-anchor
  Function: Catalyzes the hydrolysis of sphingomyelin to form ceramide and phosphocholine. Ceramide mediates numerous cellular functions, such as apoptosis and growth arrest, and is capable of regulating these 2 cellular events independently. Also hydrolyzes sphingosylphosphocholine. Regulates the cell cycle by acting as a growth suppressor in confluent cells. Probably acts as a regulator of postnatal development and participates in bone and dentin mineralization (PubMed:15051724, PubMed:15764706, PubMed:15929065, PubMed:16025116). Binds to anionic phospholipids (APLs) such as phosphatidylserine (PS) and phosphatidic acid (PA) that modulate enzymatic activity and subcellular location (PubMed:21550973). May be involved in IL-1-beta-induced JNK activation in hepatocytes (By similarity). May act as a mediator in transcriptional regulation of NOS2/iNOS via the NF-kappa-B activation under inflammatory conditions (By similarity).
  Evidence for the pathway: experimental (PMID:15051724)
Member: Sphingomyelin phosphodiesterase 5, gene Smpd5, UniProt D6MZJ6, EC 3.1.4.12
  a sphingomyelin + H2O => phosphocholine + an N-acylsphing-4-enine + H(+) [RHEA:19253] PMID:20378533
  N-(hexadecanoyl)-sphing-4-enine-1-phosphocholine + H2O => N-hexadecanoylsphing-4-enine + phosphocholine + H(+) [RHEA:45644] PMID:20378533
  Cofactors: Mg(2+), Mn(2+)
  Regulation: Activated by anionic phospholipids, especially cardiolipin and phosphatidylserine.
  Location: Mitochondrion inner membrane; Single-pass type II membrane protein; Intermembrane side. Endoplasmic reticulum membrane; Single-pass membrane protein
  Evidence for the pathway: experimental (PMID:20378533)
Member: Serine palmitoyltransferase 1, gene Sptlc1, UniProt O35704, EC 2.3.1.50
  L-serine + hexadecanoyl-CoA + H(+) => 3-oxosphinganine + CO2 + CoA [RHEA:14761]
  octadecanoyl-CoA + L-serine + H(+) => 3-oxoeicosasphinganine + CO2 + CoA [RHEA:33683]
  tetradecanoyl-CoA + L-serine + H(+) => 3-oxohexadecasphinganine + CO2 + CoA [RHEA:35675]
  dodecanoyl-CoA + L-serine + H(+) => 3-oxotetradecasphinganine + CO2 + CoA [RHEA:35679]
  Cofactors: pyridoxal 5'-phosphate
  Regulation: SPT complex catalytic activity is negatively regulated by ORMDL proteins, including ORMDL3, in the presence of ceramides (By similarity). This mechanism allows to maintain ceramide levels at sufficient concentrations for the production of complex sphingolipids, but which prevents the accumulation of ceramides to levels that trigger apoptosis (Probable).
  Location: Endoplasmic reticulum membrane; Single-pass membrane protein
  Function: Component of the serine palmitoyltransferase multisubunit enzyme (SPT) that catalyzes the initial and rate-limiting step in sphingolipid biosynthesis by condensing L-serine and activated acyl-CoA (most commonly palmitoyl-CoA) to form long-chain bases (PubMed:28100772). The SPT complex is also composed of SPTLC2 or SPTLC3 and SPTSSA or SPTSSB. Within this complex, the heterodimer with SPTLC2 or SPTLC3 forms the catalytic core. The composition of the serine palmitoyltransferase (SPT) complex determines the substrate preference. The SPTLC1-SPTLC2-SPTSSA complex shows a strong preference for C16-CoA substrate, while the SPTLC1-SPTLC3-SPTSSA isozyme uses both C14-CoA and C16-CoA as substrates, with a slight preference for C14-CoA. The SPTLC1-SPTLC2-SPTSSB complex shows a strong preference for C18-CoA substrate, while the SPTLC1-SPTLC3-SPTSSB isozyme displays an ability to use a broader range of acyl-CoAs, without apparent preference (By similarity). Required for adipocyte cell viability and metabolic homeostasis (PubMed:28100772).
  Evidence for the pathway: experimental (PMID:28100772)
Member: Serine palmitoyltransferase 2, gene Sptlc2, UniProt P97363, EC 2.3.1.50
  L-serine + hexadecanoyl-CoA + H(+) => 3-oxosphinganine + CO2 + CoA [RHEA:14761]
  octadecanoyl-CoA + L-serine + H(+) = 3-oxoeicosasphinganine + CO2 + CoA [RHEA:33683]
  Cofactors: pyridoxal 5'-phosphate
  Regulation: SPT complex catalytic activity is negatively regulated by ORMDL proteins, including ORMDL3, in the presence of ceramides. This mechanism allows to maintain ceramide levels at sufficient concentrations for the production of complex sphingolipids, but which prevents the accumulation of ceramides to levels that trigger apoptosis.
  Location: Endoplasmic reticulum membrane; Single-pass membrane protein
  Evidence for the pathway: experimental (PMID:27818258, PMID:28698261)
Member: Serine palmitoyltransferase 3, gene Sptlc3, UniProt Q8BG54, EC 2.3.1.50
  L-serine + hexadecanoyl-CoA + H(+) => 3-oxosphinganine + CO2 + CoA [RHEA:14761]
  dodecanoyl-CoA + L-serine + H(+) => 3-oxotetradecasphinganine + CO2 + CoA [RHEA:35679]
  tetradecanoyl-CoA + L-serine + H(+) => 3-oxohexadecasphinganine + CO2 + CoA [RHEA:35675]
  octadecanoyl-CoA + L-serine + H(+) => 3-oxoeicosasphinganine + CO2 + CoA [RHEA:33683]
  Cofactors: pyridoxal 5'-phosphate
  Regulation: SPT complex catalytic activity is negatively regulated by ORMDL proteins, including ORMDL3, in the presence of ceramides (By similarity). This mechanism allows to maintain ceramide levels at sufficient concentrations for the production of complex sphingolipids, but which prevents the accumulation of ceramides to levels that trigger apoptosis (Probable).
  Location: Endoplasmic reticulum membrane; Single-pass membrane protein
Member: Serine palmitoyltransferase small subunit A, gene Sptssa, UniProt Q8R207
  Location: Endoplasmic reticulum membrane; Multi-pass membrane protein
  Function: Component of the serine palmitoyltransferase multisubunit enzyme (SPT) that catalyzes the initial and rate-limiting step in sphingolipid biosynthesis by condensing L-serine and activated acyl-CoA (most commonly palmitoyl-CoA) to form long-chain bases. The SPT complex is composed of SPTLC1, SPTLC2 or SPTLC3 and SPTSSA or SPTSSB. Within this complex, the heterodimer consisting of SPTLC1 and SPTLC2/SPTLC3 forms the catalytic core. Within the SPT complex, SPTSSA stimulates the catalytic activity and plays a role in substrate specificity, which depends upon the overall complex composition. The SPTLC1-SPTLC2-SPTSSA complex shows a strong preference for C16-CoA substrate, while the SPTLC1-SPTLC3-SPTSSA isozyme uses both C14-CoA and C16-CoA as substrates, with a slight preference for C14-CoA. Independently of its action as a SPT component, may be involved in MBOAT7 localization to mitochondria-associated membranes, a membrane bridge between the endoplasmic reticulum and mitochondria, may hence affect MBOAT7-catalyzed incorporation of arachidonic acid into phosphatidylinositol.
Member: Serine palmitoyltransferase small subunit B, gene Sptssb, UniProt Q925E8
  Location: Endoplasmic reticulum membrane; Multi-pass membrane protein
  Function: Component of the serine palmitoyltransferase multisubunit enzyme (SPT) that catalyzes the initial and rate-limiting step in sphingolipid biosynthesis by condensing L-serine and activated acyl-CoA (most commonly palmitoyl-CoA) to form long-chain bases. The SPT complex is composed of SPTLC1, SPTLC2 or SPTLC3 and SPTSSA or SPTSSB. Within this complex, the heterodimer consisting of SPTLC1 and SPTLC2/SPTLC3 forms the catalytic core. Within the SPT complex, SPTSSB stimulates the catalytic activity and plays a role in substrate specificity. SPT complexes with this subunit showing a preference for longer acyl-CoAs. The SPTLC1-SPTLC2-SPTSSB complex shows a strong preference for C18-CoA substrate, while the SPTLC1-SPTLC3-SPTSSB isozyme displays an ability to use a broader range of acyl-CoAs, without apparent preference.
  Evidence for the pathway: experimental (PMID:26438849)
Member: Alpha-N-acetylneuraminide alpha-2,8-sialyltransferase, gene St8sia1, UniProt Q64687, EC 2.4.3.8
  an N-acetyl-alpha-neuraminyl-(2->3)-beta-D-galactosyl derivative + CMP-N-acetyl-beta-neuraminate = an N-acetyl-alpha-neuraminyl-(2->8)-N-acetyl-alpha-neuraminyl-(2->3)-beta-D-galactosyl derivative + CMP + H(+) [RHEA:19313] PMID:8910600
  a ganglioside GM3 (d18:1(4E)) + CMP-N-acetyl-beta-neuraminate => a ganglioside GD3 (d18:1(4E)) + CMP + H(+) [RHEA:41760] PMID:8910600
  a ganglioside GD3 (d18:1(4E)) + CMP-N-acetyl-beta-neuraminate => a ganglioside GT3 (d18:1(4E)) + CMP + H(+) [RHEA:41764] PMID:8910600
  a ganglioside GD1a (d18:1(4E)) + CMP-N-acetyl-beta-neuraminate => a ganglioside GT1a (d18:1(4E)) + CMP + H(+) [RHEA:41768] PMID:8910600
  a ganglioside GT1b (d18:1(4E)) + CMP-N-acetyl-beta-neuraminate => a ganglioside GQ1b (d18:1(4E)) + CMP + H(+) [RHEA:41772] PMID:8910600
  a ganglioside GM1b (d18:1(4E)) + CMP-N-acetyl-beta-neuraminate => a ganglioside GD1c (d18:1(4E)) + CMP + H(+) [RHEA:47576] PMID:8910600
  a ganglioside GD3 + CMP-N-acetyl-beta-neuraminate => a ganglioside GT3 + CMP + H(+) [RHEA:77295]
  [alpha-N-acetylneuraminyl-(2->8)](n)-alpha-N-acetylneuraminyl-(2->8)-alpha-N-acetylneuraminyl-(2->3)-beta-D-galactosyl-(1->4)-beta-D-glucosyl-(1<->1)-ceramide + CMP-N-acetyl-beta-neuraminate => [alpha-N-acetylneuraminyl-(2->8)](n+1)-alpha-N-acetylneuraminyl-(2->8)-alpha-N-acetylneuraminyl-(2->3)-beta-D-galactosyl-(1->4)-beta-D-glucosyl-(1<->1)-ceramide + CMP + H(+) [RHEA:77371]
  Location: Golgi apparatus membrane; Single-pass type II membrane protein
Member: Very-long-chain enoyl-CoA reductase, gene Tecr, UniProt Q9CY27, EC 1.3.1.93
  a very-long-chain (2E)-enoyl-CoA + NADPH + H(+) => a very-long-chain 2,3-saturated fatty acyl-CoA + NADP(+) [RHEA:14473]
  (2E)-octadecenoyl-CoA + NADPH + H(+) => octadecanoyl-CoA + NADP(+) [RHEA:35351] PMID:12482854
  (2E,7Z,10Z,13Z,16Z)-docosapentaenoyl-CoA + NADPH + H(+) => (7Z,10Z,13Z,16Z)-docosatetraenoyl-CoA + NADP(+) [RHEA:39331]
  (2E,7Z,10Z,13Z,16Z,19Z)-docosahexaenoyl-CoA + NADPH + H(+) => (7Z,10Z,13Z,16Z,19Z)-docosapentaenoyl-CoA + NADP(+) [RHEA:39467]
  (2E,8Z,11Z,14Z)-eicosatetraenoyl-CoA + NADPH + H(+) => (8Z,11Z,14Z)-eicosatrienoyl-CoA + NADP(+) [RHEA:39319]
  (2E)-hexadecenoyl-CoA + NADPH + H(+) => hexadecanoyl-CoA + NADP(+) [RHEA:36143]
  Location: Endoplasmic reticulum membrane; Multi-pass membrane protein
  Function: Involved in both the production of very long-chain fatty acids for sphingolipid synthesis and the degradation of the sphingosine moiety in sphingolipids through the sphingosine 1-phosphate metabolic pathway (By similarity). Catalyzes the last of the four reactions of the long-chain fatty acids elongation cycle (By similarity). This endoplasmic reticulum-bound enzymatic process, allows the addition of 2 carbons to the chain of long- and very long-chain fatty acids/VLCFAs per cycle (By similarity). This enzyme reduces the trans-2,3-enoyl-CoA fatty acid intermediate to an acyl-CoA that can be further elongated by entering a new cycle of elongation (By similarity). Thereby, it participates in the production of VLCFAs of different chain lengths that are involved in multiple biological processes as precursors of membrane lipids and lipid mediators (By similarity). Catalyzes the saturation step of the sphingosine 1-phosphate metabolic pathway, the conversion of trans-2-hexadecenoyl-CoA to palmitoyl-CoA (By similarity).
  Evidence for the pathway: by similarity
Member: Ceramide glucosyltransferase, gene Ugcg, UniProt O88693, EC 2.4.1.80
  an N-acylsphing-4-enine + UDP-alpha-D-glucose => a beta-D-glucosyl-(1<->1')-N-acylsphing-4-enine + UDP + H(+) [RHEA:12088] PMID:10430909
  UDP-alpha-D-xylose + an N-acylsphing-4-enine => a beta-D-xylosyl-(1<->1')-N-acylsphing-4-enine + UDP + H(+) [RHEA:70243] PMID:33361282
  N-(9Z-octadecenoyl)-sphing-4-enine + UDP-alpha-D-xylose => beta-D-xylosyl-(1<->1')-N-(9Z-octadecenoyl)-sphing-4-enine + UDP + H(+) [RHEA:70247] PMID:33361282
  Location: Golgi apparatus membrane; Multi-pass membrane protein
  Function: Participates in the initial step of the glucosylceramide-based glycosphingolipid/GSL synthetic pathway at the cytosolic surface of the Golgi. Catalyzes the transfer of glucose from UDP-glucose to ceramide to produce glucosylceramide/GlcCer (such as beta-D-glucosyl-(1<->1')-N-acylsphing-4-enine) (PubMed:10430909, PubMed:16109770, PubMed:28373486). Glucosylceramide is the core component of glycosphingolipids/GSLs, amphipathic molecules consisting of a ceramide lipid moiety embedded in the outer leaflet of the membrane, linked to one of hundreds of different externally oriented oligosaccharide structures (PubMed:10430909). Glycosphingolipids are essential components of membrane microdomains that mediate membrane trafficking and signal transduction (PubMed:10430909). They are implicated in many fundamental cellular processes, including growth, differentiation, migration, morphogenesis, cell-to-cell and cell-to-matrix interactions (PubMed:10430909). They are required for instance in the proper development and functioning of the nervous system (PubMed:16109770). As an example of their role in signal transduction, they regulate the leptin receptor/LEPR in the leptin-mediated signaling pathway (PubMed:23554574). They also play an important role in the establishment of the skin barrier regulating keratinocyte differentiation and the proper assembly of the cornified envelope (PubMed:17145749, PubMed:23748427). The biosynthesis of GSLs is also required for the proper intestinal endocytic uptake of nutritional lipids (PubMed:22851168). Catalyzes the synthesis of xylosylceramide/XylCer (such as beta-D-xylosyl-(1<->1')-N-acylsphing-4-enine) using UDP-Xyl as xylose donor (PubMed:33361282).
  Evidence for the pathway: experimental (PMID:10430909, PMID:16109770, PMID:28373486, PMID:33361282)

Pathway: sphingolipid metabolism (lipid metabolism) in Mus musculus (Mouse). (part 2 of 2)
